Dual role of LILRB4 during tumorigenesis
LILRB4, from the immune system to the disease target. Jiachen Liu, et al. Am J Transl Res. 2020;12(7):3149-3166. PMC7407714, F3

Dual role of LILRB4 during tumorigenesis. LILRB4 has dual effects in cancer. On the one hand, immune cells escape from tumor cells by affecting the activity of antigen-presenting cells; on the other hand, LILRB4 expression is upregulated under the action of the lymphocyte antigen receptor signal inhibitor Deltex1. A large amount of LILRB4 interacts with phosphatidylinositol-3,4,5-triphosphate 5-phosphatase 1 on the cell surface to inhibit the activity of Akt kinase. Decreased Akt kinase activity affects the downstream Akt pathway, which in turn inhibits tumor invasion.
